Pathway figure: Signaling pathway involved in THP-1 human monocyte activation by glycomacropeptide
Paper: Glycomacropeptide Bioactivity and Health: A Review Highlighting Action Mechanisms and Signaling Pathways. Laura Elena Córdova-Dávalos, et al. Nutrients. 2019 Mar;11(3):598. PMC6471465, F5
Candidate Homo sapiens genes, from OCR of the figure and alias matching: MAPK8, MAPK1, NT5C2, NFKBIA, MAPK3, IKBKG, IL1B, CXCL8, MAPK14, MAPK11, MAPK9, MAPK10, TNF, IKBKB, MAPK13, MAPK12, CHUK

Caption: Signaling pathway involved in THP-1 human monocyte activation by glycomacropeptide. Through an unknown (?) receptor, glycomacropeptide (GMP) induces tumor necrosis factor (TNF)-α, interleukin (IL)-1β, and IL-8 production. Intracellular molecules that participate in the response of monocytes to GMP are mitogen-activated protein (MAP) kinases p38, c-Jun N-terminal kinase (JNK), and extracellular-signal-regulated protein kinases 1 and 2 (ERK1/2). The nuclear factor-κB (NF-κB) pathway is also involved as GMP activates the phosphorylation of inhibitor of κBα (IκBα) and the nuclear translocation of the p50 and p65 NF-κB subunits. IKK, kinase IκB; P, phosphate group.
